Glutathione synthetase (gene GSS, UniProt P48637, HMDBP00791, locus 20q11.2); also called GSH synthetase, GSH-S, Glutathione synthase

Organism: Homo sapiens
Type: enzyme
EC: 6.3.2.3
General function: Involved in catalytic activity
Domains: GSH_synth_ATP (PF03917), GSH_synthase (PF03199)

Reactions
reaction R00497 (experimental data)

Pathways
2-Hydroxyglutric Aciduria (D And L Form) (SMP00136); 4-Hydroxybutyric Aciduria/Succinic Semialdehyde Dehydrogenase Deficiency (SMP00243); 5-oxoprolinase deficiency (SMP00500); 5-Oxoprolinuria (SMP00143); Gamma-glutamyl-transpeptidase deficiency (SMP00501); Gamma-Glutamyltransferase Deficiency (SMP00183); Glutamate Metabolism (SMP00072); glutathione biosynthesis; Glutathione metabolism (map00480); Glutathione metabolism (map00480); Glutathione Synthetase Deficiency (SMP00337); Homocarnosinosis (SMP00385); Hyperinsulinism-Hyperammonemia Syndrome (SMP00339); Succinic semialdehyde dehydrogenase deficiency (SMP00567)

Associated metabolites
L-Glutamic acid; gamma-Glutamylcysteine (PMID 17139284, 17016423, 10592235); Glycine (PMID 17452339, 16996193, 17397529, 17124497, 17401648); Glutathione (PMID 17452339, 17607728, 17630655, 17401648, 17467761); Adenosine triphosphate; ADP; Phosphate; Phosphite; L-Cysteine (PMID 16940754)

Gene Ontology
Biological process: response to cadmium ion; response to oxidative stress; xenobiotic metabolic process; aging; response to amino acid stimulus; nervous system development; response to nutrient levels; response to tumor necrosis factor
Cellular component: cytosol
Function: catalytic activity; glutathione synthase activity; atp binding; adenyl ribonucleotide binding; adenyl nucleotide binding; purine nucleoside binding; acid-amino acid ligase activity; nucleoside binding; ligase activity, forming carbon-nitrogen bonds; binding; ligase activity
Molecular function: glycine binding; glutathione binding; glutathione synthase activity; protein homodimerization activity; ATP binding; magnesium ion binding
Process: peptide metabolic process; glutathione biosynthetic process; metabolic process; glutathione metabolic process; cellular metabolic process

References
PMID 14702039, PMID 15489334, PMID 19413330, PMID 11780052, PMID 7646467, PMID 10369661, PMID 8896573, PMID 9215686